linc.thor (ZFIN:ZDB-LINCRNAG-191119-1)
Organism: Danio rerio
Type: Gene Ontology causal activity model

Annotated activities:
- ZDB-LINCRNAG-191119-1 acts causally upstream of or within fertilization [mutant phenotype: PMID 29245011]
- ZDB-LINCRNAG-191119-1 has protein binding; input igf2bp1 [physical interaction: PMID 29245011]